MNXR168433: reaction in the MetaNetX namespace

Reaction: (25R)-3-oxocholest-4-en-26-oate + 2 oxidized [2Fe-2S]-[ferredoxin] + H2O = 2 reduced [2Fe-2S]-[ferredoxin] + (25R)-3-oxocholest-4-en-26-al + O2
Not balanced or not checked.
Compounds:
- (25R)-3-oxocholest-4-en-26-oate (MNXM100988; chebi:71570), C27H41O3, charge -1, SMILES C[C@H](CCC[C@@H](C)[C@H]1CC[C@H]2[C@@H]3CCC4=CC(=O)CC[C@]4(C)[C@H]3CC[C@]12C)C(=O)[O-]
- oxidized [2Fe-2S]-[ferredoxin] (MNXM1089881; rheaG:10000)
- H2O (WATER; mnx:WATER), H2O, charge 0, SMILES [H]O[H]
- reduced [2Fe-2S]-[ferredoxin] (MNXM1089882; rheaG:10001)
- (25R)-3-oxocholest-4-en-26-al (MNXM145953; chebi:83862), C27H42O2, charge 0, SMILES C[C@H](CCC[C@@H](C)C=O)[C@H]1CC[C@H]2[C@@H]3CCC4=CC(=O)CC[C@]4(C)[C@H]3CC[C@]12C
- O2 (MNXM735438; chebi:15379), O2, charge 0, SMILES O=O

The same reaction in each source database:
- Rhea 43920: (25R)-3-oxocholest-4-en-26-al + 2 reduced [2Fe-2S]-[ferredoxin] + O2 + H(+) = (25R)-3-oxocholest-4-en-26-oate + 2 oxidized [2Fe-2S]-[ferredoxin] + H2O
